# probable sulfate transporter (PA0103)

Organism: Pseudomonas aeruginosa PAO1
Location: Cytoplasmic Membrane
General function: sulfate transport
Specific function: sulfate transmembrane transporter activity

## Gene Ontology
Component: integral component of membrane
Function: sulfate transmembrane transporter activity
Process: sulfate transport